Organism: Arabidopsis thaliana
Source: AGRIS AtRegNet

Targets (1):
- 4CL1 (AT1G51680), 4-coumarate:CoA ligase 1: direct, Taylor-Teeples et al. 2014, PMID 25533953

Regulon: AGL16 regulon
Regulator gene: AT3G57230, AGAMOUS-like 16
